Benthiavalicarb: biotransformation pathway (enviPath, EAWAG-SOIL)

The metabolism has been studied respectively with valyl and benzyl labeled active substance on PT 102 (sandy loam). Aerobic incubation with valyl labeled material showed that the active substance is the only major component detected in the various soil extracts. Very low levels of unretained and unresolved background radioactivity is also reported (‘not detected’ to max 0.8% RR). Bound residue accounts for 36.3% RR at day 120, the mineralization accounts for 44.8% RR at day 120. Aerobic incubation with benzyl labeled a.s. revealed that metabolism occurs by hydrolytic cleavage of the central a.s. amide bond to form M-5. The metabolism of M-5 proceeded via a deamination reaction to form M-4, followed by reduction to the corresponding alcohol M-3. M-3 was then further metabolized by the hydrolytic cleavage of the ethanol side chain to form M-1. The transformation of M-5 to M-8 via N-acetylation of the aminoethyl side chain was found to be a minor reaction. Bound residue accounts for 22.5-58.2 % RR at day 120 (4 soils), The mineralization accounts for 3.6-11.7 % RR at day 120 (4 soils). DT50 of the a.s. for both labels are similar. Metabolites M-1 (max level of 9.8-27.7% at day 58-120), M-3 (max level of 2.2-12.3 % at day 28), M-4 (max level of 7.6-9.8% at day 28), M-5 (max level of 12.1-26.8% at day 28-58) (4 soils) Selected extracts of soils were analyzed using HPLC with a column with a chiral stationary phase enabling separation of the four R-L, S-L, R-D and S-D isomers. These analysis showed that no isomeric conversion of the a.s. had occurred. The degradation rate of the active substance and its first metabolite (M-5) has been determined in 4 soils.